Reaction: O2 + Reduced acceptor + Pregnenolone <-> H2O + Acceptor + 17alpha-Hydroxypregnenolone (SABIO-RK)